The synergistic effect of TGFB pathway and immune checkpoint in inducing immune tolerance
Blocking TGF-β Signaling To Enhance The Efficacy Of Immune Checkpoint Inhibitor. Xianguang Bai, et al. Onco Targets Ther. 2019;12:9527-9538. PMC6857659, F2

The synergistic effect of TGF-β pathway and immune checkpoint in inducing immune tolerance. Dysregulated TGF-β signaling pathway impaired multiple processes in anti-cancer immune response including antigen presentation, T cell infiltration, and tumor-killing activity. Hyperactive TGF-β signaling together with increased PD-1/PD-L1 signal axis undermine anti-cancer immune response.

Possible Homo sapiens genes, matched automatically to the figure's text: APC, TGFB1, TGFB2, TGFB3
